Ionomycin (part 8 of 18)
Oryctolagus cuniculus, Comparative Toxicogenomics Database, MeSH D015759

- [Tetradecanoylphorbol Acetate co-treated with Ionomycin] results in decreased expression of HTRA1 mRNA (PMID 25613284)
- [Tetradecanoylphorbol Acetate co-treated with Ionomycin] results in decreased expression of HTRA4 mRNA (PMID 25613284)
- [Tetradecanoylphorbol Acetate co-treated with Ionomycin] results in increased expression of HUS1 mRNA (PMID 25613284)
- [Tetradecanoylphorbol Acetate co-treated with Ionomycin] results in increased expression of HUWE1 mRNA (PMID 25613284)
- [Tetradecanoylphorbol Acetate co-treated with Ionomycin] results in increased expression of HYAL2 mRNA (PMID 25613284)
- [Tetradecanoylphorbol Acetate co-treated with Ionomycin] results in decreased expression of HYCC1 mRNA (PMID 25613284)
- [Tetradecanoylphorbol Acetate co-treated with Ionomycin] results in increased expression of HYLS1 mRNA (PMID 25613284)
- [Tetradecanoylphorbol Acetate co-treated with Ionomycin] results in increased expression of HYPK mRNA (PMID 25613284)
- [Tetradecanoylphorbol Acetate co-treated with Ionomycin] results in increased expression of IARS1 mRNA (PMID 25613284)
- [Tetradecanoylphorbol Acetate co-treated with Ionomycin] results in decreased expression of ICAM2 mRNA (PMID 25613284)
- [Tetradecanoylphorbol Acetate co-treated with Ionomycin] results in increased expression of ICOS mRNA (PMID 25613284)
- [Tetradecanoylphorbol Acetate co-treated with Ionomycin] affects the expression of ID2 mRNA (PMID 25613284)
- [Tetradecanoylphorbol Acetate co-treated with Ionomycin] affects the expression of IDE mRNA (PMID 25613284)
- [Tetradecanoylphorbol Acetate co-treated with Ionomycin] results in decreased expression of IDH1 mRNA (PMID 25613284)
- [Tetradecanoylphorbol Acetate co-treated with Ionomycin] results in decreased expression of IDH2 mRNA (PMID 25613284)
- [Tetradecanoylphorbol Acetate co-treated with Ionomycin] affects the expression of IER3 mRNA (PMID 25613284)
- [Tetradecanoylphorbol Acetate co-treated with Ionomycin] results in decreased expression of IFI35 mRNA (PMID 25613284)
- [Tetradecanoylphorbol Acetate co-treated with Ionomycin] results in decreased expression of IFI44L mRNA (PMID 25613284)
- [Tetradecanoylphorbol Acetate co-treated with Ionomycin] results in decreased expression of IFIH1 mRNA (PMID 25613284)
- [Tetradecanoylphorbol Acetate co-treated with Ionomycin] results in decreased expression of IFIT2 mRNA (PMID 25613284)
- [Tetradecanoylphorbol Acetate co-treated with Ionomycin] results in decreased expression of IFIT3 mRNA (PMID 25613284)
- [Tetradecanoylphorbol Acetate co-treated with Ionomycin] results in decreased expression of IFIT5 mRNA (PMID 25613284)
- [Tetradecanoylphorbol Acetate co-treated with Ionomycin] results in decreased expression of IFNAR1 mRNA (PMID 25613284)
- [Tetradecanoylphorbol Acetate co-treated with Ionomycin] results in decreased expression of IFNAR2 mRNA (PMID 25613284)
- [Tetradecanoylphorbol Acetate co-treated with Ionomycin] results in increased expression of IFNG mRNA (PMID 25613284)
- [Tetradecanoylphorbol Acetate co-treated with Ionomycin] results in decreased expression of IFNGR1 mRNA (PMID 25613284)
- [Tetradecanoylphorbol Acetate co-treated with Ionomycin] results in decreased expression of IFNGR2 mRNA (PMID 25613284)
- [Tetradecanoylphorbol Acetate co-treated with Ionomycin] results in increased expression of IFRD1 mRNA (PMID 25613284)
- [Tetradecanoylphorbol Acetate co-treated with Ionomycin] results in decreased expression of IFT122 mRNA (PMID 25613284)
- [Tetradecanoylphorbol Acetate co-treated with Ionomycin] results in increased expression of IFT25 mRNA (PMID 25613284)
- [Tetradecanoylphorbol Acetate co-treated with Ionomycin] results in increased expression of IFT43 mRNA (PMID 25613284)
- [Tetradecanoylphorbol Acetate co-treated with Ionomycin] results in increased expression of IFT52 mRNA (PMID 25613284)
- [Tetradecanoylphorbol Acetate co-treated with Ionomycin] results in increased expression of IFT56 mRNA (PMID 25613284)
- [Tetradecanoylphorbol Acetate co-treated with Ionomycin] results in increased expression of IFT57 mRNA (PMID 25613284)
- [Tetradecanoylphorbol Acetate co-treated with Ionomycin] results in decreased expression of IFT74 mRNA (PMID 25613284)
- [Tetradecanoylphorbol Acetate co-treated with Ionomycin] results in decreased expression of IGF1 mRNA (PMID 25613284)
- [Tetradecanoylphorbol Acetate co-treated with Ionomycin] results in decreased expression of IGF2R mRNA (PMID 25613284)
- [Tetradecanoylphorbol Acetate co-treated with Ionomycin] results in decreased expression of IGLL1 mRNA (PMID 25613284)
- [Tetradecanoylphorbol Acetate co-treated with Ionomycin] affects the expression of IGSF3 mRNA (PMID 25613284)
- [Tetradecanoylphorbol Acetate co-treated with Ionomycin] results in decreased expression of IGSF6 mRNA (PMID 25613284)
- [Tetradecanoylphorbol Acetate co-treated with Ionomycin] results in decreased expression of IGSF9B mRNA (PMID 25613284)
- [Tetradecanoylphorbol Acetate co-treated with Ionomycin] results in decreased expression of IHH mRNA (PMID 25613284)
- [Tetradecanoylphorbol Acetate co-treated with Ionomycin] results in decreased expression of IKBKE mRNA (PMID 25613284)
- [Tetradecanoylphorbol Acetate co-treated with Ionomycin] results in increased expression of IKZF1 mRNA (PMID 25613284)
- [Tetradecanoylphorbol Acetate co-treated with Ionomycin] results in decreased expression of IKZF3 mRNA (PMID 25613284)
- [Tetradecanoylphorbol Acetate co-treated with Ionomycin] results in increased expression of IL10 mRNA (PMID 25613284)
- [Tetradecanoylphorbol Acetate co-treated with Ionomycin] results in decreased expression of IL10RA mRNA (PMID 25613284)
- [Tetradecanoylphorbol Acetate co-treated with Ionomycin] results in increased expression of IL12A mRNA (PMID 25613284)
- [Tetradecanoylphorbol Acetate co-treated with Ionomycin] results in decreased expression of IL12RB2 mRNA (PMID 25613284)
- [Tetradecanoylphorbol Acetate co-treated with Ionomycin] results in increased expression of IL13 mRNA (PMID 25613284)
- [Tetradecanoylphorbol Acetate co-treated with Ionomycin] results in decreased expression of IL13RA1 mRNA (PMID 25613284)
- [Tetradecanoylphorbol Acetate co-treated with Ionomycin] results in decreased expression of IL15 mRNA (PMID 25613284)
- [Tetradecanoylphorbol Acetate co-treated with Ionomycin] results in decreased expression of IL16 mRNA (PMID 25613284)
- [Tetradecanoylphorbol Acetate co-treated with Ionomycin] results in increased expression of IL17A mRNA (PMID 25613284)
- [Tetradecanoylphorbol Acetate co-treated with Ionomycin] results in increased expression of IL17F mRNA (PMID 25613284)
- [Tetradecanoylphorbol Acetate co-treated with Ionomycin] results in decreased expression of IL17RA mRNA (PMID 25613284)
- [Tetradecanoylphorbol Acetate co-treated with Ionomycin] results in decreased expression of IL18 mRNA (PMID 25613284)
- [Tetradecanoylphorbol Acetate co-treated with Ionomycin] results in decreased expression of IL18BP mRNA (PMID 25613284)
- [Tetradecanoylphorbol Acetate co-treated with Ionomycin] results in decreased expression of IL18R1 mRNA (PMID 25613284)
- [Tetradecanoylphorbol Acetate co-treated with Ionomycin] results in decreased expression of IL18RAP mRNA (PMID 25613284)
- [Tetradecanoylphorbol Acetate co-treated with Ionomycin] results in decreased expression of IL1B mRNA (PMID 25613284)
- [Tetradecanoylphorbol Acetate co-treated with Ionomycin] results in decreased expression of IL1R2 mRNA (PMID 25613284)
- [Tetradecanoylphorbol Acetate co-treated with Ionomycin] results in decreased expression of IL1RAP mRNA (PMID 25613284)
- [Tetradecanoylphorbol Acetate co-treated with Ionomycin] results in decreased expression of IL1RL1 mRNA (PMID 25613284)
- [Tetradecanoylphorbol Acetate co-treated with Ionomycin] results in decreased expression of IL1RN mRNA (PMID 25613284)
- [Tetradecanoylphorbol Acetate co-treated with Ionomycin] results in increased expression of IL2 mRNA (PMID 25613284)
- [Tetradecanoylphorbol Acetate co-treated with Ionomycin] results in increased expression of IL21 mRNA (PMID 25613284)
- [Tetradecanoylphorbol Acetate co-treated with Ionomycin] results in increased expression of IL22 mRNA (PMID 25613284)
- [Tetradecanoylphorbol Acetate co-treated with Ionomycin] results in decreased expression of IL22RA2 mRNA (PMID 25613284)
- [Tetradecanoylphorbol Acetate co-treated with Ionomycin] results in decreased expression of IL2RG mRNA (PMID 25613284)
- [Tetradecanoylphorbol Acetate co-treated with Ionomycin] results in increased expression of IL31 mRNA (PMID 25613284)
- [Tetradecanoylphorbol Acetate co-treated with Ionomycin] results in increased expression of IL33 mRNA (PMID 25613284)
- [Tetradecanoylphorbol Acetate co-treated with Ionomycin] results in increased expression of IL34 mRNA (PMID 25613284)
- [Tetradecanoylphorbol Acetate co-treated with Ionomycin] results in decreased expression of IL36G mRNA (PMID 25613284)
- [Tetradecanoylphorbol Acetate co-treated with Ionomycin] results in decreased expression of IL37 mRNA (PMID 25613284)
- [Tetradecanoylphorbol Acetate co-treated with Ionomycin] results in decreased expression of IL3RA mRNA (PMID 25613284)
- [Tetradecanoylphorbol Acetate co-treated with Ionomycin] results in increased expression of IL4 mRNA (PMID 25613284)
- [Tetradecanoylphorbol Acetate co-treated with Ionomycin] results in increased expression of IL6 mRNA (PMID 25613284)
- [Tetradecanoylphorbol Acetate co-treated with Ionomycin] results in decreased expression of IL6R mRNA (PMID 25613284)
- [Tetradecanoylphorbol Acetate co-treated with Ionomycin] affects the expression of IL6ST mRNA (PMID 25613284)
- [Tetradecanoylphorbol Acetate co-treated with Ionomycin] results in decreased expression of IL7R mRNA (PMID 25613284)
- [Tetradecanoylphorbol Acetate co-treated with Ionomycin] results in increased expression of IL9 mRNA (PMID 25613284)
- [Tetradecanoylphorbol Acetate co-treated with Ionomycin] results in decreased expression of ILDR2 mRNA (PMID 25613284)
- [Tetradecanoylphorbol Acetate co-treated with Ionomycin] results in increased expression of ILF2 mRNA (PMID 25613284)
- [Tetradecanoylphorbol Acetate co-treated with Ionomycin] results in increased expression of ILF3 mRNA (PMID 25613284)
- [Tetradecanoylphorbol Acetate co-treated with Ionomycin] results in increased expression of IMMP1L mRNA (PMID 25613284)
- [Tetradecanoylphorbol Acetate co-treated with Ionomycin] results in increased expression of IMP3 mRNA (PMID 25613284)
- [Tetradecanoylphorbol Acetate co-treated with Ionomycin] results in increased expression of IMP4 mRNA (PMID 25613284)
- [Tetradecanoylphorbol Acetate co-treated with Ionomycin] affects the expression of IMPA2 mRNA (PMID 25613284)
- [Tetradecanoylphorbol Acetate co-treated with Ionomycin] results in increased expression of IMPDH2 mRNA (PMID 25613284)
- [Tetradecanoylphorbol Acetate co-treated with Ionomycin] results in increased expression of INA mRNA (PMID 25613284)
- [Tetradecanoylphorbol Acetate co-treated with Ionomycin] affects the expression of INCENP mRNA (PMID 25613284)
- [Tetradecanoylphorbol Acetate co-treated with Ionomycin] results in decreased expression of ING2 mRNA (PMID 25613284)
- [Tetradecanoylphorbol Acetate co-treated with Ionomycin] results in increased expression of INHBA mRNA (PMID 25613284)
- [Tetradecanoylphorbol Acetate co-treated with Ionomycin] results in increased expression of INIP mRNA (PMID 25613284)
- [Tetradecanoylphorbol Acetate co-treated with Ionomycin] results in decreased expression of INO80B mRNA (PMID 25613284)
- [Tetradecanoylphorbol Acetate co-treated with Ionomycin] results in decreased expression of INO80C mRNA (PMID 25613284)
- [Tetradecanoylphorbol Acetate co-treated with Ionomycin] results in decreased expression of INPP1 mRNA (PMID 25613284)
- [Tetradecanoylphorbol Acetate co-treated with Ionomycin] results in increased expression of INPP4B mRNA (PMID 25613284)
- [Tetradecanoylphorbol Acetate co-treated with Ionomycin] results in decreased expression of INPP5D mRNA (PMID 25613284)
- [Tetradecanoylphorbol Acetate co-treated with Ionomycin] results in decreased expression of INPP5F mRNA (PMID 25613284)
- [Tetradecanoylphorbol Acetate co-treated with Ionomycin] results in decreased expression of INPP5K mRNA (PMID 25613284)
- [Tetradecanoylphorbol Acetate co-treated with Ionomycin] results in increased expression of INTS2 mRNA (PMID 25613284)
- [Tetradecanoylphorbol Acetate co-treated with Ionomycin] results in increased expression of INTS6 mRNA (PMID 25613284)
- [Tetradecanoylphorbol Acetate co-treated with Ionomycin] results in decreased expression of IP6K1 mRNA (PMID 25613284)
- [Tetradecanoylphorbol Acetate co-treated with Ionomycin] results in decreased expression of IP6K2 mRNA (PMID 25613284)
- [Tetradecanoylphorbol Acetate co-treated with Ionomycin] results in increased expression of IP6K3 mRNA (PMID 25613284)
- [Tetradecanoylphorbol Acetate co-treated with Ionomycin] results in increased expression of IPO11 mRNA (PMID 25613284)
- [Tetradecanoylphorbol Acetate co-treated with Ionomycin] results in increased expression of IPO5 mRNA (PMID 25613284)
- [Tetradecanoylphorbol Acetate co-treated with Ionomycin] results in decreased expression of IQGAP1 mRNA (PMID 25613284)
- [Tetradecanoylphorbol Acetate co-treated with Ionomycin] results in decreased expression of IQGAP2 mRNA (PMID 25613284)
- [Tetradecanoylphorbol Acetate co-treated with Ionomycin] results in decreased expression of IQSEC1 mRNA (PMID 25613284)
- [Tetradecanoylphorbol Acetate co-treated with Ionomycin] results in increased expression of IRAG2 mRNA (PMID 25613284)
- [Tetradecanoylphorbol Acetate co-treated with Ionomycin] results in increased expression of IRAK1BP1 mRNA (PMID 25613284)
- [Tetradecanoylphorbol Acetate co-treated with Ionomycin] results in decreased expression of IRAK2 mRNA (PMID 25613284)
- [Tetradecanoylphorbol Acetate co-treated with Ionomycin] results in decreased expression of IRAK3 mRNA (PMID 25613284)
- [Tetradecanoylphorbol Acetate co-treated with Ionomycin] results in increased expression of IRF1 mRNA (PMID 25613284)
- [Tetradecanoylphorbol Acetate co-treated with Ionomycin] results in decreased expression of IRF2 mRNA (PMID 25613284)
- [Tetradecanoylphorbol Acetate co-treated with Ionomycin] results in decreased expression of IRF2BP2 mRNA (PMID 25613284)
- [Tetradecanoylphorbol Acetate co-treated with Ionomycin] results in increased expression of IRF3 mRNA (PMID 25613284)
- [Tetradecanoylphorbol Acetate co-treated with Ionomycin] results in increased expression of IRF4 mRNA (PMID 25613284)
- [Tetradecanoylphorbol Acetate co-treated with Ionomycin] results in decreased expression of IRF5 mRNA (PMID 25613284)
- [Tetradecanoylphorbol Acetate co-treated with Ionomycin] results in decreased expression of IRF7 mRNA (PMID 25613284)
- [Tetradecanoylphorbol Acetate co-treated with Ionomycin] results in increased expression of IRF8 mRNA (PMID 25613284)
- [Tetradecanoylphorbol Acetate co-treated with Ionomycin] results in decreased expression of IRF9 mRNA (PMID 25613284)
- [Tetradecanoylphorbol Acetate co-treated with Ionomycin] results in decreased expression of IRX4 mRNA (PMID 25613284)
- [Tetradecanoylphorbol Acetate co-treated with Ionomycin] results in increased expression of ISCA2 mRNA (PMID 25613284)
- [Tetradecanoylphorbol Acetate co-treated with Ionomycin] results in decreased expression of ISG15 mRNA (PMID 25613284)
- [Tetradecanoylphorbol Acetate co-treated with Ionomycin] results in decreased expression of ISG20 mRNA (PMID 25613284)
- [Tetradecanoylphorbol Acetate co-treated with Ionomycin] results in decreased expression of ISL2 mRNA (PMID 25613284)
- [Tetradecanoylphorbol Acetate co-treated with Ionomycin] results in decreased expression of ISOC1 mRNA (PMID 25613284)
- [Tetradecanoylphorbol Acetate co-treated with Ionomycin] results in decreased expression of ITFG1 mRNA (PMID 25613284)
- [Tetradecanoylphorbol Acetate co-treated with Ionomycin] results in decreased expression of ITFG2 mRNA (PMID 25613284)
- [Tetradecanoylphorbol Acetate co-treated with Ionomycin] affects the expression of ITGA1 mRNA (PMID 25613284)
- [Tetradecanoylphorbol Acetate co-treated with Ionomycin] results in decreased expression of ITGA11 mRNA (PMID 25613284)
- [Tetradecanoylphorbol Acetate co-treated with Ionomycin] results in increased expression of ITGA2 mRNA (PMID 25613284)
- [Tetradecanoylphorbol Acetate co-treated with Ionomycin] results in decreased expression of ITGA2B mRNA (PMID 25613284)
- [Tetradecanoylphorbol Acetate co-treated with Ionomycin] results in decreased expression of ITGA4 mRNA (PMID 25613284)
- [Tetradecanoylphorbol Acetate co-treated with Ionomycin] results in increased expression of ITGA6 mRNA (PMID 25613284)
- [Tetradecanoylphorbol Acetate co-treated with Ionomycin] results in increased expression of ITGA9 mRNA (PMID 25613284)
- [Tetradecanoylphorbol Acetate co-treated with Ionomycin] results in decreased expression of ITGAD mRNA (PMID 25613284)
- [Tetradecanoylphorbol Acetate co-treated with Ionomycin] results in decreased expression of ITGAE mRNA (PMID 25613284)
- [Tetradecanoylphorbol Acetate co-treated with Ionomycin] results in decreased expression of ITGAL mRNA (PMID 25613284)
- [Tetradecanoylphorbol Acetate co-treated with Ionomycin] results in decreased expression of ITGAX mRNA (PMID 25613284)
- [Tetradecanoylphorbol Acetate co-treated with Ionomycin] results in decreased expression of ITGB1 mRNA (PMID 25613284)
- [Tetradecanoylphorbol Acetate co-treated with Ionomycin] results in decreased expression of ITGB2 mRNA (PMID 25613284)
- [Tetradecanoylphorbol Acetate co-treated with Ionomycin] affects the expression of ITGB3 mRNA (PMID 25613284)
- [Tetradecanoylphorbol Acetate co-treated with Ionomycin] results in decreased expression of ITGB7 mRNA (PMID 25613284)
- [Tetradecanoylphorbol Acetate co-treated with Ionomycin] results in decreased expression of ITM2B mRNA (PMID 25613284)
- [Tetradecanoylphorbol Acetate co-treated with Ionomycin] results in increased expression of ITPA mRNA (PMID 25613284)
- [Tetradecanoylphorbol Acetate co-treated with Ionomycin] results in decreased expression of ITPR1 mRNA (PMID 25613284)
- [Tetradecanoylphorbol Acetate co-treated with Ionomycin] results in decreased expression of ITPR2 mRNA (PMID 25613284)
- [Tetradecanoylphorbol Acetate co-treated with Ionomycin] results in decreased expression of ITPR3 mRNA (PMID 25613284)
- [Tetradecanoylphorbol Acetate co-treated with Ionomycin] results in decreased expression of ITSN1 mRNA (PMID 25613284)
- [Tetradecanoylphorbol Acetate co-treated with Ionomycin] results in increased expression of IVNS1ABP mRNA (PMID 25613284)
- [Tetradecanoylphorbol Acetate co-treated with Ionomycin] results in increased expression of JADE1 mRNA (PMID 25613284)
- [Tetradecanoylphorbol Acetate co-treated with Ionomycin] results in decreased expression of JAG1 mRNA (PMID 25613284)
- [Tetradecanoylphorbol Acetate co-treated with Ionomycin] results in decreased expression of JAK1 mRNA (PMID 25613284)
- [Tetradecanoylphorbol Acetate co-treated with Ionomycin] results in increased expression of JAM2 mRNA (PMID 25613284)
- [Tetradecanoylphorbol Acetate co-treated with Ionomycin] results in decreased expression of JAML mRNA (PMID 25613284)
- [Tetradecanoylphorbol Acetate co-treated with Ionomycin] affects the expression of JARID2 mRNA (PMID 25613284)
- [Tetradecanoylphorbol Acetate co-treated with Ionomycin] results in decreased expression of JDP2 mRNA (PMID 25613284)
- [Tetradecanoylphorbol Acetate co-treated with Ionomycin] affects the expression of JMJD1C mRNA (PMID 25613284)
- [Tetradecanoylphorbol Acetate co-treated with Ionomycin] results in increased expression of JMJD6 mRNA (PMID 25613284)
- [Tetradecanoylphorbol Acetate co-treated with Ionomycin] results in increased expression of JPT1 mRNA (PMID 25613284)
- [Tetradecanoylphorbol Acetate co-treated with Ionomycin] affects the expression of JUN mRNA (PMID 25613284)
- [Tetradecanoylphorbol Acetate co-treated with Ionomycin] results in decreased expression of JUP mRNA (PMID 25613284)
- [Tetradecanoylphorbol Acetate co-treated with Ionomycin] results in decreased expression of KANSL1L mRNA (PMID 25613284)
- [Tetradecanoylphorbol Acetate co-treated with Ionomycin] results in decreased expression of KANSL2 mRNA (PMID 25613284)
- [Tetradecanoylphorbol Acetate co-treated with Ionomycin] results in increased expression of KARS1 mRNA (PMID 25613284)
- [Tetradecanoylphorbol Acetate co-treated with Ionomycin] results in increased expression of KAT2A mRNA (PMID 25613284)
- [Tetradecanoylphorbol Acetate co-treated with Ionomycin] results in decreased expression of KAT6B mRNA (PMID 25613284)
- [Tetradecanoylphorbol Acetate co-treated with Ionomycin] results in decreased expression of KAT8 mRNA (PMID 25613284)
- [Tetradecanoylphorbol Acetate co-treated with Ionomycin] results in increased expression of KATNBL1 mRNA (PMID 25613284)
- [Tetradecanoylphorbol Acetate co-treated with Ionomycin] results in decreased expression of KBTBD3 mRNA (PMID 25613284)
- [Tetradecanoylphorbol Acetate co-treated with Ionomycin] results in increased expression of KBTBD8 mRNA (PMID 25613284)
- [Tetradecanoylphorbol Acetate co-treated with Ionomycin] results in decreased expression of KCNA3 mRNA (PMID 25613284)
- [Tetradecanoylphorbol Acetate co-treated with Ionomycin] results in decreased expression of KCNAB2 mRNA (PMID 25613284)
- [Tetradecanoylphorbol Acetate co-treated with Ionomycin] results in decreased expression of KCNE3 mRNA (PMID 25613284)
- [Tetradecanoylphorbol Acetate co-treated with Ionomycin] results in increased expression of KCNMB1 mRNA (PMID 25613284)
- [Tetradecanoylphorbol Acetate co-treated with Ionomycin] results in decreased expression of KCNN2 mRNA (PMID 25613284)
- [Tetradecanoylphorbol Acetate co-treated with Ionomycin] results in decreased expression of KCTD12 mRNA (PMID 25613284)
- [Tetradecanoylphorbol Acetate co-treated with Ionomycin] results in decreased expression of KCTD20 mRNA (PMID 25613284)
- [Tetradecanoylphorbol Acetate co-treated with Ionomycin] results in decreased expression of KCTD4 mRNA (PMID 25613284)
- [Tetradecanoylphorbol Acetate co-treated with Ionomycin] results in increased expression of KCTD6 mRNA (PMID 25613284)
- [Tetradecanoylphorbol Acetate co-treated with Ionomycin] results in increased expression of KDELR2 mRNA (PMID 25613284)
- [Tetradecanoylphorbol Acetate co-treated with Ionomycin] results in decreased expression of KDM1B mRNA (PMID 25613284)
- [Tetradecanoylphorbol Acetate co-treated with Ionomycin] results in decreased expression of KDM2A mRNA (PMID 25613284)
- [Tetradecanoylphorbol Acetate co-treated with Ionomycin] results in decreased expression of KDM3A mRNA (PMID 25613284)
- [Tetradecanoylphorbol Acetate co-treated with Ionomycin] results in decreased expression of KDM4C mRNA (PMID 25613284)
- [Tetradecanoylphorbol Acetate co-treated with Ionomycin] results in decreased expression of KDM5A mRNA (PMID 25613284)
- [Tetradecanoylphorbol Acetate co-treated with Ionomycin] results in decreased expression of KDM5B mRNA (PMID 25613284)
- [Tetradecanoylphorbol Acetate co-treated with Ionomycin] results in decreased expression of KDM7A mRNA (PMID 25613284)
- [Tetradecanoylphorbol Acetate co-treated with Ionomycin] results in increased expression of KDSR mRNA (PMID 25613284)
- [Tetradecanoylphorbol Acetate co-treated with Ionomycin] results in increased expression of KGD4 mRNA (PMID 25613284)
- [Tetradecanoylphorbol Acetate co-treated with Ionomycin] results in increased expression of KHDRBS1 mRNA (PMID 25613284)
- [Tetradecanoylphorbol Acetate co-treated with Ionomycin] results in decreased expression of KHK mRNA (PMID 25613284)
- [Tetradecanoylphorbol Acetate co-treated with Ionomycin] results in increased expression of KIAA1143 mRNA (PMID 25613284)
- [Tetradecanoylphorbol Acetate co-treated with Ionomycin] affects the expression of KIAA1614 mRNA (PMID 25613284)
- [Tetradecanoylphorbol Acetate co-treated with Ionomycin] results in decreased expression of KIDINS220 mRNA (PMID 25613284)
- [Tetradecanoylphorbol Acetate co-treated with Ionomycin] affects the expression of KIF11 mRNA (PMID 25613284)
- [Tetradecanoylphorbol Acetate co-treated with Ionomycin] results in decreased expression of KIF13A mRNA (PMID 25613284)
- [Tetradecanoylphorbol Acetate co-treated with Ionomycin] affects the expression of KIF15 mRNA (PMID 25613284)
- [Tetradecanoylphorbol Acetate co-treated with Ionomycin] results in increased expression of KIF18A mRNA (PMID 25613284)
- [Tetradecanoylphorbol Acetate co-treated with Ionomycin] results in increased expression of KIF20A mRNA (PMID 25613284)
- [Tetradecanoylphorbol Acetate co-treated with Ionomycin] results in increased expression of KIF20B mRNA (PMID 25613284)
- [Tetradecanoylphorbol Acetate co-treated with Ionomycin] affects the expression of KIF23 mRNA (PMID 25613284)
- [Tetradecanoylphorbol Acetate co-treated with Ionomycin] results in increased expression of KIF24 mRNA (PMID 25613284)
- [Tetradecanoylphorbol Acetate co-treated with Ionomycin] results in decreased expression of KIF2A mRNA (PMID 25613284)
- [Tetradecanoylphorbol Acetate co-treated with Ionomycin] affects the expression of KIF4A mRNA (PMID 25613284)
- [Tetradecanoylphorbol Acetate co-treated with Ionomycin] results in decreased expression of KIF5C mRNA (PMID 25613284)
- [Tetradecanoylphorbol Acetate co-treated with Ionomycin] results in decreased expression of KIFAP3 mRNA (PMID 25613284)
- [Tetradecanoylphorbol Acetate co-treated with Ionomycin] affects the expression of KIFC1 mRNA (PMID 25613284)
- [Tetradecanoylphorbol Acetate co-treated with Ionomycin] affects the expression of KIT mRNA (PMID 25613284)
- [Tetradecanoylphorbol Acetate co-treated with Ionomycin] results in decreased expression of KIZ mRNA (PMID 25613284)
- [Tetradecanoylphorbol Acetate co-treated with Ionomycin] results in decreased expression of KLC4 mRNA (PMID 25613284)
- [Tetradecanoylphorbol Acetate co-treated with Ionomycin] results in increased expression of KLF1 mRNA (PMID 25613284)
- [Tetradecanoylphorbol Acetate co-treated with Ionomycin] affects the expression of KLF10 mRNA (PMID 25613284)
- [Tetradecanoylphorbol Acetate co-treated with Ionomycin] results in decreased expression of KLF12 mRNA (PMID 25613284)
- [Tetradecanoylphorbol Acetate co-treated with Ionomycin] results in decreased expression of KLF3 mRNA (PMID 25613284)
- [Tetradecanoylphorbol Acetate co-treated with Ionomycin] results in increased expression of KLF4 mRNA (PMID 25613284)
- [Tetradecanoylphorbol Acetate co-treated with Ionomycin] results in increased expression of KLF6 mRNA (PMID 25613284)
- [Tetradecanoylphorbol Acetate co-treated with Ionomycin] results in decreased expression of KLF7 mRNA (PMID 25613284)
- [Tetradecanoylphorbol Acetate co-treated with Ionomycin] results in decreased expression of KLHL12 mRNA (PMID 25613284)
- [Tetradecanoylphorbol Acetate co-treated with Ionomycin] results in decreased expression of KLHL20 mRNA (PMID 25613284)
- [Tetradecanoylphorbol Acetate co-treated with Ionomycin] affects the expression of KLHL21 mRNA (PMID 25613284)
- [Tetradecanoylphorbol Acetate co-treated with Ionomycin] results in decreased expression of KLHL24 mRNA (PMID 25613284)
- [Tetradecanoylphorbol Acetate co-treated with Ionomycin] results in decreased expression of KLHL28 mRNA (PMID 25613284)
- [Tetradecanoylphorbol Acetate co-treated with Ionomycin] results in decreased expression of KLHL35 mRNA (PMID 25613284)
- [Tetradecanoylphorbol Acetate co-treated with Ionomycin] results in decreased expression of KLHL42 mRNA (PMID 25613284)
- [Tetradecanoylphorbol Acetate co-treated with Ionomycin] results in decreased expression of KLHL6 mRNA (PMID 25613284)
- [Tetradecanoylphorbol Acetate co-treated with Ionomycin] results in decreased expression of KLHL9 mRNA (PMID 25613284)
- [Tetradecanoylphorbol Acetate co-treated with Ionomycin] results in decreased expression of KLRG1 mRNA (PMID 25613284)
- [Tetradecanoylphorbol Acetate co-treated with Ionomycin] results in decreased expression of KMO mRNA (PMID 25613284)
- [Tetradecanoylphorbol Acetate co-treated with Ionomycin] results in increased expression of KMT2B mRNA (PMID 25613284)
- [Tetradecanoylphorbol Acetate co-treated with Ionomycin] results in decreased expression of KMT2C mRNA (PMID 25613284)
- [Tetradecanoylphorbol Acetate co-treated with Ionomycin] results in decreased expression of KMT5B mRNA (PMID 25613284)
- [Tetradecanoylphorbol Acetate co-treated with Ionomycin] affects the expression of KNL1 mRNA (PMID 25613284)
- [Tetradecanoylphorbol Acetate co-treated with Ionomycin] results in increased expression of KNTC1 mRNA (PMID 25613284)
- [Tetradecanoylphorbol Acetate co-treated with Ionomycin] results in increased expression of KPNA1 mRNA (PMID 25613284)
- [Tetradecanoylphorbol Acetate co-treated with Ionomycin] results in increased expression of KPNA2 mRNA (PMID 25613284)
- [Tetradecanoylphorbol Acetate co-treated with Ionomycin] results in increased expression of KPNA4 mRNA (PMID 25613284)
- [Tetradecanoylphorbol Acetate co-treated with Ionomycin] results in increased expression of KPNB1 mRNA (PMID 25613284)
- [Tetradecanoylphorbol Acetate co-treated with Ionomycin] results in decreased expression of KRCC1 mRNA (PMID 25613284)
- [Tetradecanoylphorbol Acetate co-treated with Ionomycin] results in increased expression of KRR1 mRNA (PMID 25613284)
- [Tetradecanoylphorbol Acetate co-treated with Ionomycin] results in decreased expression of KRT19 mRNA (PMID 25613284)
- [Tetradecanoylphorbol Acetate co-treated with Ionomycin] results in decreased expression of KRT23 mRNA (PMID 25613284)
- [Tetradecanoylphorbol Acetate co-treated with Ionomycin] results in decreased expression of KRTCAP3 mRNA (PMID 25613284)
